methylglyoxal catabolism
GO-CAM causal activity model. Organism: Saccharomyces cerevisiae S288C.

Steps, upstream to downstream:
1. lactoylglutathione lyase activity, enabled by GLO1 [GO_REF:0000123]
   methylglyoxal + glutathionate(1-) => (R)-S-lactoylglutathionate(1-) [GO_REF:0000123]
   occurs in: cytosol [GO_REF:0000123]
   part of: methylglyoxal catabolic process [GO_REF:0000123]
   provides input for step 3 (GLO2 hydroxyacylglutathione hydrolase activity) [GO_REF:0000123]; step 2 (GLO4 hydroxyacylglutathione hydrolase activity) [GO_REF:0000123]

2. hydroxyacylglutathione hydrolase activity, enabled by GLO4 [GO_REF:0000123]
   (R)-S-lactoylglutathionate(1-) + water => hydron + (R)-lactate + glutathionate(1-) [GO_REF:0000123]
   occurs in: cytosol [GO_REF:0000123]
   part of: methylglyoxal catabolic process [GO_REF:0000123]

3. hydroxyacylglutathione hydrolase activity, enabled by GLO2 [GO_REF:0000123]
   water + (R)-S-lactoylglutathionate(1-) => hydron + (R)-lactate + glutathionate(1-) [GO_REF:0000123]
   occurs in: cytosol [GO_REF:0000123]
   part of: methylglyoxal catabolic process [GO_REF:0000123]

Gene products: GLO1, GLO2, GLO4